Gnb5 (MGI:MGI:101848)
GO-CAM causal activity model. Organism: Mus musculus.

Annotated activities:
- Gnb5 acts causally upstream of or within light adaption [PMID 23555598]
- Gnb5 acts causally upstream of or within dark adaptation [PMID 23555598]
- Gnb5 acts causally upstream of or within G protein-coupled receptor signaling pathway [PMID 15897264]
- Gnb5 has protein binding; input Rgs7bp [PMID 15897264]
- Gnb5 has protein binding; input Rgs9 [PMID 23555598]
Other statements:
- Gnb5 (located in nucleus) [PMID 15897264]
- Gnb5 (located in photoreceptor inner segment (part of retinal rod cell)) [PMID 23555598]
- Gnb5 (located in photoreceptor outer segment (part of retinal rod cell)) [PMID 23555598]
- Gnb5 (located in plasma membrane) [PMID 15897264]